Organism: Roseiflexus sp. (strain RS-1)

Sub-pathway: L-isoleucine from 2-oxobutanoate
Step 3 of 4: Dihydroxy-acid dehydratase, gene ilvD (RoseRS_3155), UniProt A5UY13, EC 4.2.1.9
  (2R)-2,3-dihydroxy-3-methylbutanoate => 3-methyl-2-oxobutanoate + H2O [RHEA:24809]
  (2R,3R)-2,3-dihydroxy-3-methylpentanoate => (S)-3-methyl-2-oxopentanoate + H2O [RHEA:27694]
  Cofactors: [2Fe-2S] cluster, Mg(2+)
  Evidence for the pathway: by sequence model

Pathway: L-isoleucine biosynthesis (amino-acid biosynthesis) in Roseiflexus sp. (strain RS-1).
